2-palmitoyl-trehalose (cpd32940) in ModelSEED biochemistry

formula C28H52O12, charge 0, mass 580.712; SMILES CCCCCCCCCCCCCCCC(=O)O[C@H]1[C@@H](O[C@H]2O[C@H](CO)[C@@H](O)[C@H](O)[C@H]2O)O[C@H](CO)[C@@H](O)[C@@H]1O; InChIKey GLYYYZAOVVFGDK-FJUFGMPQSA-N

Synonyms: 2-O-hexadecanoyl-alpha,alpha-trehalose; 2-O-hexadecanoyl-alpha-D-glucopyranosyl alpha-D-glucopyranoside; 2-O-hexadecanoyl-alpha-D-glucosyl alpha-D-glucoside; alpha,alpha-trehalose 2-hexadecanoate; alpha,alpha-trehalose 2-palmitate; trehalose-2-palmitate

MetaCyc CPD-18562; ChEBI 84041

Formed in:
- Palmitoyl-CoA + TRHL <=> CoA + 2-palmitoyl-trehalose (rxn46270)
Consumed in:
- Palmitoyl-CoA + 2-palmitoyl-trehalose <=> CoA + 2-O,3-O-dihexadecanoyl-alpha,alpha-trehalose (rxn51846)